MNXR143713: UDP-alpha-D-glucose:diglucosyldiacylglycerol 6-glucosyltransferase

Reaction: UDP (MNXM1102128) + a 1,2-diacyl-3-O-(beta-D-Glc-(1->6)-beta-D-Glc-(1->6)-beta-D-Glc)-sn-glycerol (MNXM146478) + H(+) (MNXM1) = UDP-alpha-D-glucose (MNXM1364019) + a 1,2-diacyl-3-O-(beta-D-Glc-(1->6)-beta-D-Glc)-sn-glycerol (MNXM732841)
Mass and charge balanced.
Compounds:
- UDP (MNXM1102128; chebi:58223), C9H11N2O12P2, charge -3, SMILES O=C1C=CN([C@@H]2O[C@H](COP(=O)([O-])OP(=O)([O-])[O-])[C@@H](O)[C@H]2O)C(=O)N1
- a 1,2-diacyl-3-O-(beta-D-Glc-(1->6)-beta-D-Glc-(1->6)-beta-D-Glc)-sn-glycerol (MNXM146478; chebi:76265), C23H36O20*2, charge 0, SMILES [*]C(=O)OC[C@H](CO[C@@H]1O[C@H](CO[C@@H]2O[C@H](CO[C@@H]3O[C@H](CO)[C@@H](O)[C@H](O)[C@H]3O)[C@@H](O)[C@H](O)[C@H]2O)[C@@H](O)[C@H](O)[C@H]1O)OC([*])=O
- H(+) (MNXM1; mnx:PROTON), H, charge 1, SMILES [H+]
- UDP-alpha-D-glucose (MNXM1364019; chebi:58885), C15H22N2O17P2, charge -2, SMILES O=C1C=CN([C@@H]2O[C@H](COP(=O)([O-])OP(=O)([O-])O[C@H]3O[C@H](CO)[C@@H](O)[C@H](O)[C@H]3O)[C@@H](O)[C@H]2O)C(=O)N1
- a 1,2-diacyl-3-O-(beta-D-Glc-(1->6)-beta-D-Glc)-sn-glycerol (MNXM732841; chebi:76264), C17H26O15*2, charge 0, SMILES [*]C(=O)OC[C@H](CO[C@@H]1O[C@H](CO[C@@H]2O[C@H](CO)[C@@H](O)[C@H](O)[C@H]2O)[C@@H](O)[C@H](O)[C@H]1O)OC([*])=O
EC numbers: 2.4.1.315 (diglucosyl diacylglycerol synthase (1,6-linking))

The same reaction in each source database:
- KEGG R10807 (UDP-alpha-D-glucose:diglucosyldiacylglycerol 6-glucosyltransferase): Diglucosyldiacylglycerol + UDP-glucose <=> Triglucosyldiacylglycerol + UDP
- Rhea 39027: a 1,2-diacyl-3-O-(beta-D-Glc-(1->6)-beta-D-Glc)-sn-glycerol + UDP-alpha-D-glucose = a 1,2-diacyl-3-O-(beta-D-Glc-(1->6)-beta-D-Glc-(1->6)-beta-D-Glc)-sn-glycerol + UDP + H(+)
- ModelSEED rxn45149: UDP-glucose + Diglucosyl-diacylglycerol = UDP + diacyl-3-Glc-16-Glc-16-Glc-glycerol
